Automatic matches of the figure's words to Homo sapiens gene names (unchecked): CBS, CTH, CYS1, MT-TA, CAT, MPST, ETHE1
Automatic matches of the figure's words to Mus musculus gene names (unchecked): Cbs, Cth, H2-S, Cys1, mt-Ta, pk, hs, Mp, Cat, Mpst, Ethe1

Caption: a | Various chemical metabolite fate pathways for sulfide and its related species are shown. The basal level of production of hydrogen sulfide (H2S) is determined by the activity of three main enzymes: cystathionine γ-lyase (CTH), cystathionine β-synthase (CBS) and 3-mercaptopyruvate sulfurtransferase (MPST). In addition, bacterial enzymes (such as sulfate-reducing bacteria (SRB), sulfite reductase [NADPH] flavoprotein α-component (CysJ) and anaerobic sulfite reductase subunit A (AsrA)) can reduce terminal sulfide oxidation end products (such as thiosulfate, sulfate and sulfite) back to H2S. H2S can undergo a myriad of reactions leading to the formation of small oxoacids of sulfur, sulfane sulfur species and acid-labile sulfur species. b | Various enzymatic and non-enzymatic biochemical pathways are involved in sulfide metabolite formation. Sulfide catabolism through the mitochondrial H2S oxidation pathway leads to the metabolic end products of sulfate and thiosulfate. CARS, cysteinyl–tRNA synthetase (also known as cytoplasmic cysteine–tRNA ligase); CAT, cysteine aminotransferase; CysSH, cysteine; CysSSH, cysteine hydropersulfide; ETHE1, persulfide dioxygenase; GSH, glutathione; GSSG, glutathione disulfide; MP, mercaptopyruvate; PPi, inorganic pyrophosphate; SQR, sulfide–quinone oxidoreductase; SQR-SSH, sulfide–quinone oxidoreductase hydropersulfide.
Paper: Sulfide regulation of cardiovascular function in health and disease. Gopi K. Kolluru, et al. Nat Rev Cardiol. 2022 Aug 5 ;20(2):109-125. PMC9362470, F1
Pathway figure: Sulfide metabolite formation and fate
